carbamate (Homo sapiens): relations recorded in HumanCyc
These relations were computed from reaction records, so a cited paper may support only one of the underlying steps.

carbamate is produced from ammonia; ammonium; carboxyphosphate(2-).
carbamate is used to produce ammonium; carbamoyl phosphate(2-).